A KEGG ortholog group

Reactions catalysed:
  2-Dehydro-3-deoxy-D-gluconate <=> D-Glyceraldehyde + Pyruvate (R08570)
  2-Dehydro-3-deoxy-D-galactonate <=> Pyruvate + D-Glyceraldehyde (R10616)

Pathways:
  Pentose phosphate pathway (map00030)
  Galactose metabolism (map00052)
  Metabolic pathways (map01100)
  Microbial metabolism in diverse environments (map01120)
  Carbon metabolism (map01200)

Modules:
  Non-phosphorylative Entner-Doudoroff pathway, gluconate/galactonate => glycerate (M00309)

Functional classification:
  Enzymes > 4. Lyases > 4.1  Carbon-carbon lyases > 4.1.2  Aldehyde-lyases > 4.1.2.51  this ortholog

This ortholog is 2-dehydro-3-deoxy-D-gluconate aldolase.
KEGG ortholog K18127
Symbol: kdgA
EC: 4.1.2.51

Cross-references:
  RN: R08570 R10616
  COG: COG0329

References:
  Reher M et al. The nonphosphorylative Entner-Doudoroff pathway in the thermoacidophilic euryarchaeon Picrophilus torridus involves a novel 2-keto-3-deoxygluconate- specific aldolase. J Bacteriol 192:964-74 (2010) doi:10.1128/JB.01281-09
